ADP-dependent short-chain-acyl-CoA hydrolase
EC 3.1.2.18
Class: Hydrolases > Acting on ester bonds > Thioester hydrolases
Systematic name: ADP-dependent-short-chain-acyl-CoA hydrolase
Also called: short-chain acyl coenzyme A hydrolase; propionyl coenzyme A hydrolase; propionyl-CoA hydrolase; propionyl-CoA thioesterase; short-chain acyl-CoA hydrolase; short-chain acyl-CoA thioesterase

[Reaction]
* acyl-CoA + H2O = CoA + a carboxylate

[Reactions in KEGG]
* Acyl-CoA + H2O <=> CoA + Carboxylate (R00383)

[Substrates]
* acyl-CoA; H2O

[Products]
* CoA; carboxylate

[Comment]
* Requires ADP; inhibited by NADH. Maximum activity is shown with propanoyl-CoA.

[History]
* EC 3.1.2.18 created 1992

[References]
* Alexson SE and Nedergaard J. A novel type of short- and medium-chain acyl-CoA hydrolases in brown adipose tissue mitochondria. J Biol Chem 263:13564-71 (1988) PMID:2901416
* Alexson SE et al. NADH-sensitive propionyl-CoA hydrolase in brown-adipose-tissue mitochondria of the rat. Biochim Biophys Acta 1005:13-9 (1989) PMID:2570608
